RIMS1 (Homo sapiens): relations recorded in Comparative Toxicogenomics Database
This database curates links between chemicals and genes. Its gene-to-gene pairs are inferred by rule, often only because both genes are linked to the same chemical, so the cited papers may not show a direct effect.

RIMS1 has its expression controlled by NOG [PMID 27188386].
RIMS1 has its state changed by CXCL8 [PMID 25435355, 28238931]; HSPA1A [PMID 25435355, 31730894].
RIMS1 is affected by 2,2',5,5'-tetrachlorobiphenyl [PMID 36804509]; Arsenic Trioxide [PMID 26705709]; CGP 52608 [PMID 28238834]; S-(1,2-dichlorovinyl)-L-cysteine [PMID 35811015]; aflatoxin B1 [PMID 27153756, 30157460]; aristolochic acid A [PMID 33212167]; benzo[a]pyrene [PMID 25435355, 27901495, 30157460]; bisphenol A [PMID 25181051, 27685785, 28505145, 31601247, 32156529]; crocidolite asbestos [PMID 29523930]; dexamethasone [PMID 25047013]; dorsomorphin [PMID 27188386]; entinostat [PMID 27188386]; lead(0) [PMID 28903495]; panobinostat [PMID 26272509, 27188386]; sodium arsenite [PMID 28589171]; thimerosal [PMID 27188386]; trichostatin A [PMID 24935251, 26272509, 27188386]; triclosan [PMID 30510588]; valproic acid [PMID 23179753, 24383497, 26272509, 27188386, 29154799]; vorinostat [PMID 26272509, 27188386].
RIMS1 is in a complex with RORA.